Organism: Thermotoga neapolitana (strain ATCC 49049 / DSM 4359 / NBRC 107923 / NS-E)

Sub-pathway: L-leucine from 3-methyl-2-oxobutanoate
Step 1 of 4: 2-isopropylmalate synthase, gene leuA (CTN_0115), UniProt B9KB95, EC 2.3.3.13
  3-methyl-2-oxobutanoate + acetyl-CoA + H2O = (2S)-2-isopropylmalate + CoA + H(+) [RHEA:21524]
  Cofactors: Mn(2+)
  Location: Cytoplasm
  Evidence for the pathway: by sequence model

Pathway: L-leucine biosynthesis (amino-acid biosynthesis) in Thermotoga neapolitana (strain ATCC 49049 / DSM 4359 / NBRC 107923 / NS-E).
